Kinetic measurements of one enzymatic reaction
Enterobacter cloacae: indolepyruvate decarboxylase (EC 4.1.1.74), ipdC (P23234). Source: Studies on structure-function relationships of indolepyruvate decarboxylase from Enterobacter cloacae, a key enzyme of the indole acetic acid pathway (PMID 12752452).
  - forward direction; rate law Michaelis-Menten; recombinant; pH 6.5, 30 °C; concentration(alpha-Oxo-benzeneacetic acid) 0 to 0.04 M, Km(alpha-Oxo-benzeneacetic acid) 0.001646 ± 3.2e-05 M, kcat 46.4 ± 1.23 s^-1, kcat/Km(alpha-Oxo-benzeneacetic acid) 2.8e+04 M^-1 s^-1
Pseudomonas putida: benzoylformate decarboxylase (EC 4.1.1.7), mdlC (P20906). Source: Structural and kinetic analysis of catalysis by a thiamin diphosphate-dependent enzyme, benzoylformate decarboxylase (PMID 12590569).
  - forward direction; rate law Michaelis-Menten; pH 6.8, 20 °C; kcat 241 ± 4 s^-1, Km(alpha-Oxo-benzeneacetic acid) 0.00037 ± 2e-05 M, kcat/Km(alpha-Oxo-benzeneacetic acid) 6.51e+05 ± 3.8e+04 M^-1 s^-1
  - forward direction
  - forward direction; inhibited by (R)-Mandelate; rate law Competitive inhibition; pH 6.5, 20 °C; concentration(alpha-Oxo-benzeneacetic acid) 0.001 to 0.005 M, Ki((R)-Mandelate) 0.001 M
  - forward direction; inhibited by (R)-Mandelate
Pseudomonas putida: benzoylformate decarboxylase (EC 4.1.1.7), mdlC (P20906). Source: Exchanging the substrate specificities of pyruvate decarboxylase from Zymomonas mobilis and benzoylformate decarboxylase from Pseudomonas putida (PMID 15930043).
  - forward direction; rate law Michaelis-Menten; recombinant; pH 6, 30 °C; kcat/Km(alpha-Oxo-benzeneacetic acid) 1.686e+06 M^-1 s^-1, concentration(alpha-Oxo-benzeneacetic acid) 3e-05 to 0.03 M, Km(alpha-Oxo-benzeneacetic acid) 0.0008 M, kcat 1349 s^-1
  - forward direction
Pseudomonas putida: benzoylformate decarboxylase (EC 4.1.1.7), mdlC (P20906). Source: Kinetics and Mechanism of Benzoylformate Decarboxylase Using 13C and Solvent Deuterium Isotope Effects on Benzoylformate and Benzoylformate Analogues (PMID 3378056).
  - forward direction; 25 °C; Km(alpha-Oxo-benzeneacetic acid) 5.9e-05 ± 4e-06 M, Vmax 3.667e-07 ± 6.667e-09 M s^-1
  - forward direction; inhibited by Phthalate; rate law Competitive inhibition; pH 6.1, 25 °C; Ki(Phthalate) 9.8e-05 ± 1.3e-05 M, Km(alpha-Oxo-benzeneacetic acid) 8e-05 M
  - forward direction; inhibited by (S)-Mandelate; rate law Competitive inhibition; pH 6.1, 25 °C; Km(alpha-Oxo-benzeneacetic acid) 8e-05 M, Ki((S)-Mandelate) 0.0067 ± 0.0004 M
  - forward direction; inhibited by Phenylacetic acid; rate law Competitive inhibition; pH 6.1, 25 °C; Km(alpha-Oxo-benzeneacetic acid) 8e-05 M, Ki(Phenylacetic acid) 0.0068 ± 0.0004 M
  - forward direction; inhibited by Phenoxyacetate; rate law Competitive inhibition; pH 6.1, 25 °C; Ki(Phenoxyacetate) 0.0055 ± 0.0027 M, Km(alpha-Oxo-benzeneacetic acid) 8e-05 M
  - forward direction; inhibited by trans-Cinnamate; rate law Competitive inhibition; pH 6.1, 25 °C; Ki(trans-Cinnamate) 0.007 ± 0.002 M, Km(alpha-Oxo-benzeneacetic acid) 8e-05 M
  - forward direction; inhibited by 2-Carboxybenzaldehyde; rate law Competitive inhibition; pH 6.1, 25 °C; Ki(2-Carboxybenzaldehyde) 0.0074 ± 0.0003 M, Km(alpha-Oxo-benzeneacetic acid) 8e-05 M
  - forward direction; inhibited by (S)-Mandelate; rate law Competitive inhibition; pH 6.1, 25 °C; Km(alpha-Oxo-benzeneacetic acid) 8e-05 M, Ki((S)-Mandelate) 0.00138 ± 9e-05 M
  - forward direction; inhibited by Phthalimide; rate law Competitive inhibition; pH 6.1, 25 °C; Ki(Phthalimide) 0.0029 ± 0.0001 M, Km(alpha-Oxo-benzeneacetic acid) 8e-05 M
Zymomonas mobilis: pyruvate decarboxylase (EC 4.1.1.1), pdc (P06672). Source: Exchanging the substrate specificities of pyruvate decarboxylase from Zymomonas mobilis and benzoylformate decarboxylase from Pseudomonas putida (PMID 15930043).
  - forward direction
  values for mutant I472A, pH 6.5, 30.0 °C: Km(alpha-Oxo-benzeneacetic acid) 0.0018 M, kcat(alpha-Oxo-benzeneacetic acid) 6.9 s^-1, kcat/Km(alpha-Oxo-benzeneacetic acid) 3800 M^-1 s^-1
  values for mutant I472A/I476F, pH 6.5, 30.0 °C: Km(alpha-Oxo-benzeneacetic acid) 0.0044 M, kcat(alpha-Oxo-benzeneacetic acid) 1.2 s^-1, kcat/Km(alpha-Oxo-benzeneacetic acid) 300 M^-1 s^-1

Reaction: alpha-Oxo-benzeneacetic acid <-> CO2 + Benzaldehyde (SABIO-RK)
Pathways: Aminobenzoate degradation; Benzoate degradation; Microbial metabolism in diverse environments
KEGG Reaction: R01764
MetaNetX Reaction: MNXR107162
Rhea Reaction: 23370
MetaCyc Reaction: BENZOYLFORMATE-DECARBOXYLASE-RXN